MNXR149916: 6-oxocampestanol,NADPH:brassinosteroid C22alpha-hydroxylase

Reaction: H(+) + 6-oxocampestanol + O2 + NADPH = cathasterone + NADP(+) + H2O
Mass and charge balanced.
Compounds:
- H(+) (MNXM1; mnx:PROTON), H, charge 1, SMILES [H+]
- 6-oxocampestanol (MNXM38924; chebi:20747), C28H48O2, charge 0, SMILES CC(C)[C@H](C)CC[C@@H](C)[C@H]1CC[C@H]2[C@@H]3CC(=O)[C@H]4C[C@@H](O)CC[C@]4(C)[C@H]3CC[C@]12C
- O2 (MNXM735438; chebi:15379), O2, charge 0, SMILES O=O
- NADPH (MNXM738702; chebi:57783), C21H26N7O17P3, charge -4, SMILES NC(=O)C1=CN([C@@H]2O[C@H](COP(=O)([O-])OP(=O)([O-])OC[C@H]3O[C@@H](N4C=NC5=C4N=CN=C5N)[C@H](OP(=O)([O-])[O-])[C@@H]3O)[C@@H](O)[C@H]2O)C=CC1
- cathasterone (MNXM45839; chebi:23057), C28H48O3, charge 0, SMILES CC(C)[C@H](C)C[C@H](O)[C@@H](C)[C@H]1CC[C@H]2[C@@H]3CC(=O)[C@H]4C[C@@H](O)CC[C@]4(C)[C@H]3CC[C@]12C
- NADP(+) (MNXM5; chebi:58349), C21H25N7O17P3, charge -3, SMILES NC(=O)C1=CC=C[N+]([C@@H]2O[C@H](COP(=O)([O-])OP(=O)([O-])OC[C@H]3O[C@@H](N4C=NC5=C4N=CN=C5N)[C@H](OP(=O)([O-])[O-])[C@@H]3O)[C@@H](O)[C@H]2O)=C1
- H2O (WATER; mnx:WATER), H2O, charge 0, SMILES [H]O[H]
EC numbers: 1.14.13.-

The same reaction in each source database:
- KEGG R07430 (6-oxocampestanol,NADPH:brassinosteroid C22alpha-hydroxylase): 6-Oxocampestanol + Oxygen + NADPH <=> Cathasterone + NADP+ + H2O
- ModelSEED rxn07274 (6-Oxocampestanol,NADPH:brassinosteroid C22alpha-hydroxylase; R07430): NADPH + O2 + H+ + 6-Oxocampestanol = H2O + NADP + Cathasterone
